Haecon_GEMv05: Pantothenate and CoA metabolism
Organism: Haemonchus contortus
17 reactions and 6 genes.

reaction | equation | compartment | EC | gene rule | PMID
N-((R)-Pantothenoyl)-L-cysteine carboxy-lyase | H+ + N-pantothenoylcysteine => CO2 + pantetheine | cytosol | 4.1.1.30 | - | 13163064
(R)-4'-phosphopantothenate:L-cysteine ligase | CTP + cysteine + D-4-phosphopantothenate => (R)-4-phosphopantothenoyl-cysteine + CMP + H+ + PPi | cytosol | 6.3.2.5 | V3C99_000743 | 11923312, 12906824, 15893380
N-[(R)-4'-Phosphopantothenoyl]-L-cysteine carboxy-lyase | (R)-4-phosphopantothenoyl-cysteine + H+ <=> CO2 + phosphopantetheine | cytosol | 4.1.1.36 | V3C99_016644 | 11923312, 13630913, 15893380, 4459135, 6061681
ATP:pantetheine-4'-phosphate adenylyltransferase | ATP + H+ + phosphopantetheine => dephospho-CoA + PPi | cytosol | 2.7.7.3 | V3C99_004265 | 11923312, 11994049, 13163064, 15893380
ATP:dephospho-CoA 3'-phosphotransferase | ATP + dephospho-CoA => ADP + CoA + H+ | cytosol | 2.7.1.24 | V3C99_004265 | 11923312, 11994049, 13163064, 15893380
Dephospho-CoA nucleotidohydrolase | dephospho-CoA + H2O => AMP + 2 H+ + phosphopantetheine | cytosol | 3.6.1.9 | V3C99_000727 | 11579996, 11946484
pantetheine-4'-phosphate phosphohydrolase | H2O + phosphopantetheine => pantetheine + Pi | cytosol | - | V3C99_017492 | -
N-[(R)-4'-Phosphopantothenoyl]-L-cysteine carboxy-lyase | (R)-4-phosphopantothenoyl-cysteine + H+ => CO2 + phosphopantetheine | mitochondria | 4.1.1.36 | V3C99_016644 | 11923312, 13630913, 15893380, 4459135, 6061681
[Acyl-carrier-protein] 4'-pantetheine-phosphohydrolase | H+ + mitoApo-[ACP] + phosphopantetheine => H2O + mitoACP | mitochondria | 3.1.4.14 | - | 5553404, 5671058
ATP:pantetheine-4'-phosphate adenylyltransferase | ATP + H+ + phosphopantetheine => dephospho-CoA + PPi | mitochondria | 2.7.7.3 | V3C99_004265 | 11923312, 11994049, 13163064, 15893380
ATP:dephospho-CoA 3'-phosphotransferase | ATP + dephospho-CoA => ADP + CoA + H+ | mitochondria | 2.7.1.24 | V3C99_004265 | 11923312, 11994049, 13163064, 15893380
Lysosomal Acid Phosphorylase (CoA) | H2O + CoA => Pi + dephospho-CoA | extracellular | - | - | -
Pyrophasphatase (Dephospho Coenzyme A, Extracellular) | H2O + dephospho-CoA => AMP + 2 H+ + phosphopantetheine | extracellular | - | - | -
Phosphatase, Extracellular | H2O + phosphopantetheine => Pi + pantetheine | extracellular | - | - | -
Phosphopantothenate-Cysteine Ligase | ATP + cysteine + D-4-phosphopantothenate => (R)-4-phosphopantothenoyl-cysteine + AMP + H+ + PPi | cytosol | 3.1.3.4 | V3C99_000743 | -
[Acyl-carrier-protein] 4'-pantetheine-phosphohydrolase | [ACP] + H2O => apo-[ACP] + H+ + phosphopantetheine | cytosol | 3.1.4.14 | - | 220505, 5671058
CoA:apo-[acyl-carrier-protein] pantetheinephosphotransferase | apo-[ACP] + CoA => [ACP] + H+ + PAP | cytosol | 2.7.8.- | V3C99_014698 | 12815048, 4561013

Genes: V3C99_004265, V3C99_014698, V3C99_000743, V3C99_016644, V3C99_000727, V3C99_017492